Medroxyprogesterone Acetate
organism not stated, Comparative Toxicogenomics Database, MeSH D017258

Interactions in context:
- Medroxyprogesterone Acetate binds to and results in increased activity of NR3C1 protein (PMID 23658782)
